Daunorubicin
Mus musculus, Comparative Toxicogenomics Database, MeSH D003630

Interactions in context:
- ABCB1A affects the susceptibility to Daunorubicin (PMID 12107549)
- ABCC1 protein results in decreased uptake of Daunorubicin (PMID 10856430)
- ABCC1 results in decreased susceptibility to Daunorubicin (PMID 8968083)
- Daunorubicin promotes the reaction [ABCC1 protein results in increased hydrolysis of Adenosine Triphosphate] (PMID 10856430)
- Glucose inhibits the reaction [Sodium Azide inhibits the reaction [ABCC1 protein results in decreased uptake of Daunorubicin]] (PMID 10856430)
- Sodium Azide inhibits the reaction [ABCC1 protein results in decreased uptake of Daunorubicin] (PMID 10856430)
- Verapamil inhibits the reaction [ABCC1 protein results in decreased uptake of Daunorubicin] (PMID 10856430)
- TLR4 protein results in decreased susceptibility to Daunorubicin (PMID 18789402)

Effects on cell and tissue processes:
- 2-(4-morpholinyl)-8-phenyl-4H-1-benzopyran-4-one inhibits the reaction [Daunorubicin results in increased apoptotic process], in Colon, Cell Line, Tumor (PMID 18789402)
- Daunorubicin results in increased apoptotic process, in Blood Cells, Tumor Cells, Cultured (PMID 7634330)
- Daunorubicin results in increased apoptotic process, in Hybridomas (PMID 10037475)
- Daunorubicin results in increased apoptotic process, in Colon, Cell Line, Tumor (PMID 18789402)
- fumonisin B1 inhibits the reaction [Daunorubicin results in increased apoptotic process], in Blood Cells, Tumor Cells, Cultured (PMID 7634330)
- Lipopolysaccharides inhibits the reaction [Daunorubicin results in increased apoptotic process], in Colon, Cell Line, Tumor (PMID 18789402)
- pyrrolidine dithiocarbamic acid inhibits the reaction [Daunorubicin results in increased apoptotic process], in Colon, Cell Line, Tumor (PMID 18789402)
- Sirolimus inhibits the reaction [Lipopolysaccharides inhibits the reaction [Daunorubicin results in increased apoptotic process]], in Colon, Cell Line, Tumor (PMID 18789402)
- Daunorubicin results in increased cell death, in Thymus Gland, T-Lymphocytes (PMID 10766178)
- Daunorubicin results in increased cell death, in Thymus Gland, B-Lymphocytes (PMID 10766178)
- Daunorubicin results in increased cell death, in Spleen, B-Lymphocytes (PMID 10766178)
- Daunorubicin results in increased cell death, in Spleen, T-Lymphocytes (PMID 10766178)
- Daunorubicin results in increased cell death, in Lymph Nodes, B-Lymphocytes (PMID 10766178)
- Daunorubicin results in increased cell death, in Lymph Nodes, T-Lymphocytes (PMID 10766178)
- Daunorubicin results in increased membrane lipid catabolic process, in Heart (PMID 6838527)
- Daunorubicin results in increased membrane lipid catabolic process, in Liver (PMID 6838527)
- Daunorubicin results in increased replication-born double-strand break repair via sister chromatid exchange, in Bone Marrow (PMID 6409956)
